# CCR4-NOT complex subunit CAF16
KEGG ortholog K12608
Symbol: CAF16

[Pathways]
  RNA degradation (map03018)

[Functional classification]
  KEGG Orthology (KO) > Brite Hierarchies > Protein families: genetic information processing > Messenger RNA biogenesis
  Messenger RNA biogenesis > Eukaryotic type > mRNA degradation factors > 3'-5' decay > Ccr4-NOT complex

[Genes in model organisms]
  Saccharomyces cerevisiae (budding yeast): CAF16
  Arabidopsis thaliana (thale cress): ABCI19, ABCI20, ABCI21
  Schizosaccharomyces pombe (fission yeast): caf16
  Oryza sativa japonica (Japanese rice): 4331095, 4332655

[Cross-references]
  COG: COG1131

[References]
  Liu HY et al. Characterization of CAF4 and CAF16 reveals a functional connection between the CCR4-NOT complex and a subset of SRB proteins of the RNA polymerase II holoenzyme. J Biol Chem 276:7541-8 (2001) doi:10.1074/jbc.M009112200
